phosphatidylserine biosynthesis I

Source: MetaCyc pathway diagram

Processes:
1. a phosphatidylcholine + ser => a 3-O-sn-phosphatidyl-L-serine + choline
   catalysed by: PSS1 [membrane]

Identifier: PWY-7501
